MNXR184762: 3-S-methylmercaptopropionate S-demethylase

Reaction: 3-sulfanylpropanoate = a tetrahydrofolate + 3-(methylsulfanyl)propanoate
Not balanced or not checked.

The same reaction in each source database:
- ModelSEED rxn42711 (3-S-methylmercaptopropionate S-demethylase): 3-Methylthiopropionate + THF-GLU-N = 3-mercaptopropanoic acid
